Curated chemical-gene interactions, Comparative Toxicogenomics Database
Organism: Gallus gallus

The compound results in increased expression of protein:
- AADAT, AASS, ABHD14B, ACAA1, ACAD11, ACAD9, ACAT1, ACAT2, ACO1, ACSL1, ACTA2, ACTG1, ACTR3, ADH1C, ADH6, AGL, AHCY, AKR1A1, ALB, ALDH18A1, ALDH1A1, ALDH3A2, ALDH6A1, ALDH9A1, ANPEP, AP2A2, ATAD3A, ATP2A2, ATP5F1AW, ATP5G3, ATP5L, ATP5ME, ATPIF1, BBOX1, BCKDHB, BDH2, BEGAIN, BHMT, BSG, C22ORF39, C3, CA9, CACNA1B, CALR, CANX, CARMIL1, CASP8AP2, CCT4, CCT6A, CCT7, CD300A, CD81, CHCHD3, CL2, CNOT2, COASY, COL1A1, COL1A2, COMTD1, COPB1, COQ4, COX4I1, COX5B, COX7C, CP, CPT1A, CTH, CTSB, CYB5A, CYB5R2, CYC1, CYP2C23A, CYP4V2, DAP, DBI, DCXR, DDIT3, DDOST, DECR1, DEFB4A, DGKZ, DHDH, DLAT, DLD, DPYS, E2F7, ECI2, EEF2, EFL1, EIF1AY, EIF3E, EMC1, EPHX2, ERP29, ESD, ETFA, FABP1, FBP1, FDXR, FGA, FGB, FGG, FH, FHOD3, FKBP3, FTCD, FTH1, G3BP1, GAMT, GAPDH, GART, GATM, GBP, GCLC, GGACT, GGT5, GLUD1, GLUL, GNMT, GOT2, GPI, GPR182, GST, GSTK1, GSTZ1, H1-01, H1-1L, HADHA, HADHB, HAGH, HAL, HAO2, HBBR, HBZ, HDGF, HDLBP, HGD, HIBADH, HMCN1, HMGCS2, HMOX2, HNRNPA1, HNRNPA2B1, HNRNPA3, HNRNPH3, HNRNPK, HNRNPUL2, HPD, HSD17B4, HSP90AA1 (PMID 30219713)
- HSP90B1, HSPA5, HSPA8, HSPD1, HSPE1, IARS2, IMMT, IMPA1, INSRR, KALRN, KARS1, KIF15, KIZ, KPNA1, LAMP1, LARP1, LBFABP, LDHB, LECT2, LMNA, LRPPRC, MATR3, MBTPS1, MDH1, METTL7A, MGAT2, MGLL, MIF, MOGAT1, MPC2, MT4, MTHFD1, MTTP, MYCBPAP, MYO18A, MYO1C, NAPRT, NCL, ND4L, NDUFA12, NDUFA5, NDUFS1, NIPSNAP2, NIPSNAP3A, NME2, NNT, NONO, NPM1, NT5C2, NUCB2, NUDT5, OBSCN, OSBP, OVALY, P4HB, PAFAH2, PARK7, PCK2, PDIA3, PDIA4, PDIA6, PDK4, PECR, PGAM1, PGM2, PHB, PHB2, PHYHD1, PMPCA, PNPLA7, POR, PPA1, PPA2, PPIB, PPIF, PRDX1, PRDX3, PRDX6, PREP, PRSS12, PSAT1, PSMC5, PTCD3, PTER, PTGR2, PTMAP7, QDPR, RACK1, RAN, RBM4B, RMDN1, RNF20, RPL10A, RPL12, RPL14, RPL15, RPL18, RPL19, RPL21, RPL23A, RPL24, RPL28, RPL3, RPL35, RPL38, RPL3L, RPL7, RPN1, RPN2, RPS10, RPS11, RPS12, RPS2, RPS20, RPS23, RPS25, RPS27A, RPS3, RPS3A, RPS6, RUVBL1, S100A9, SAR1B, SCP2, SCUBE2, SEC23A, SEC31A, SERBP1, SERPINB14, SERPINH1, SF3A3, SHMT1, SLC25A1, SLC25A6, SLK, SMG1, SOD1, SOD2, SORD, SOS2, SPEN, SPTBN1, SPTBN5, SRPRA, SRSF7, SSR1, ST13, STIM2, STMP1, SURF4 (PMID 30219713)
- TGFA, THOP1, TMSB15B, TNPO3, TPI1, TRIM25, TST, TTR, TUBA3E, TUBB3, TUBGCP2, TUFM, TXN, UGT1A1, UQCRH, USP5, VAPA, VDAC2, VPS13A, VPS29, VPS35, VWA8, XYLB, YBX1, YWHAZ, ZNF281, ZSWIM6 (PMID 30219713)

The compound results in decreased expression of protein:
- AADACL2, AADAT, AASS, ABCB8, ACAA1, ACAD11, ACAD9, ACAT1, ACAT2, ACSS3, ACTA2, ACTG1, ADH1C, ADH5, ADK, ADSL, AGL, AIFM1, AK2, AKR7A2, ALAD, ALDH1A1, ALDH3A2, ALDH6A1, ALDH7A1, ALDOB, ALG12, AMT, ANPEP, ANXA5, APOA1, APOA4, ARPC2, ATP5B, ATP5F1AW, ATP5G3, ATP5H, ATPIF1, BHMT, BICD1, BPHL, BRPF1, C22ORF39, CA9, CACNA1B, CANX, CARMIL1, CASP8AP2, CCT4, CCT6A, CD81, CL2, CLTA, COASY, COG2, COL1A1, COL1A2, COL6A2, COX2, COX5B, COX6C, CP, CRIP2, CTSB, CYB5A, CYP2AC1, CYP2C23A, CYP2U1, CYP4B1, CYP4V2, DAP, DBI, DDOST, DDT, DECR1, DEFB4A, DGKD, DGKZ, DHFR, DLAT, DLD, DNAJC11, DNPEP, DYNLL1, ECHDC2, EEF2, EIF1AY, EIF3J, ENO1, EPRS, ERP29, ESD, ETFA, FAH, FAM162A, FBP1, FGB, FH, FHOD3, FKBP4, FLN, FYCO1, G3BP1, GAA, GALM, GAMT, GART, GDI2, GGH, GLUD1, GLUL, GOT2, GPR182, GPX4, GST, GSTK1, GSTT1, GSTZ1, GTF2A2, H1-01, H1-1L, HAAO, HACD2, HADHA, HADHB, HAGH, HAL, HAO1, HBAA, HBAD, HBB, HBBA, HDGF, HMGCS2, HMOX1, HMOX2, HNRNPA1, HNRNPA2B1, HNRNPH3, HNRNPK, HPD, HPGDS, HSD11B1B, HSD17B10, HSDL2, HSPD1, HYKK, IARS2, IDH1, ILK (PMID 30219713)
- IMMT, IMPA1, INSRR, KPNB1, KRT18, KYNU, LAP3, LDHA, LDHB, LDHD, LECT2, LMNA, LONP1, LRPAP1, LRPPRC, MAT1A, MDH1, METTL7A, MGAT2, MGLL, MGST1, MIF, MMUT, MOGAT1, MOGS, MRC1, MT4, MTCH2, MTHFD1, MTMR3, MYCBPAP, MYO1C, NAPRT, NARS, NCL, ND4L, NDUFA10, NDUFA9, NDUFB4, NDUFC2, NDUFS3, NDUFS7, NDUFV1, NIPSNAP1, NIPSNAP2, NME4, NQO1, NRAP, NUCB2, OBSCN, OBSL1, OSBP, OVALY, PAH, PC, PCBD1, PCCB, PCDH1, PCYOX1, PDIA4, PDK4, PECR, PGLS, PGM1, PGM2, PGRMC1, PHB, PHGDH, PHYHD1, PON2, PPCS, PPIF, PRDX1, PRDX3, PRDX6, PREP, PRKAR2A, PROSC, PRPS2, PSMD6, PTMAP7, RAB10, RAB21, RACK1, RARS2, RBM4B, RGN, RHOC, RMDN1, RPIA, RPL12, RPL15, RPL18, RPL19, RPL23A, RPL28, RPL29, RPL36A, RPL4, RPS12, RPS14, RPS23, RPS27A, RPS29, RPSA, RTN3, S100A9, SAMM50, SARDH, SCP2, SCUBE2, SDHD, SEC13, SEC31A, SELENBP1, SERPINB14, SERPINH1, SF2, SH3BGRL, SIRT5, SLC16A1, SLC25A3, SLIRP, SLK, SNX1, SOD2, SORD, SPTAN1, SPTBN5, SQOR, SRP68, SRPRA, SSR1, STAT5B, STT3A, SULT, SULT1B, SULT1C3, TBC1D15, TECR, TGFA, TKT, TM9SF2, TMSB15B, TMX3, TRIM25, TRPM6, TST, TTR, TUBA1C (PMID 30219713)
- TUBA3E, TUBB3, TUFM, TXNDC12, UBN2, UGGT1, UGT2A3, UPB1, UQCRC2, UQCRH, UQCRQ, USP5, VDAC2, VPS13A, VPS29, XYLB, YBX1, YWHAZ, ZFYVE26, ZNF507 (PMID 30219713)

The compound results in decreased expression of mRNA:
- ABHD17B, ACAT2, ACTB, ADAMTS5, ADAMTSL5, ADRM1, AFF1, AGPAT9L, AHR1B, AKR1A1, ALG13, AMY2A, ANGPTL4, ANKRD13C, APCDD1L, APELA, APIP, APP, ARHGAP21, ARHGEF18, ARID5B, ARL6IP1, ASCL1, ATF3, ATP8A1, B4GALT2, BAG3, BAMBI, BCL6, BORCS6, BSDC1, C16ORF62, C1D, C2ORF40, C8ORF22, CARD10, CCDC13, CCDC84, CCK, CCN3, CCNB2, CCNB3, CCT7, CCT8, CD2AP, CDCA7, CDKN1A, CEBPB, CETP, CGGBP1, CHRAC1, CHRNA7, CHTF8, CIAPIN1, CMC1, CNBP, CNN3, CNOT9, CPXM2, CREM, CRIP1, CRTC1, CRY1, CYP4V2, CYYR1, DAPK2, DDX26B, DENND4A, DGKQ, DLGAP4, DNAJC12, DUSP10, DUSP16, DUSP5, EEF1A1, EEF1A2, EEF2K, EGLN3, EGR1, EHF, EIF2A, EIF4E3, EMILIN2, ENTPD1, ERRFI1, ESD, ETS2, FAM107A, FAM46A, FAM46B, FBXO9, FECH, FGF19, FLT1, FNIP1, FOS, FOXK1, FOXO3, FOXP2, FOXP4, FRMD4B, FSHR, FZD1, GABARAPL1, GAPDH, GCNT4, GCSH, GGACT, GHSR, GPR142, GRK7, GSC, H2AZ2, HARBI1, HBEGF, HDAC8, HHATL, HHEX, HIPK3, HMGB2, HMOX2, HNRNPDL, HNRNPH1, HNRNPLL, HSF3, HSPA2, HSPA8, ID2, ID3, ID4, IFITM3, IFNGR1, IL1R2, IL8L2, INA, IP6K1, IP6K2, IRF2BP2, IRS4, IRX1, ISCA1, ITGBL1, JADE2, JAK1, JUN, JUND, KCNJ8, KIF13B, KLF9, KRR1 (PMID 29596926)
- LANCL1, LDLRAD4, LIFR, LMNAL, LONRF1, LOXL1, LPIN2, LRP6, LYPD6B, MCOLN2, MCPH1, METTL2, MIB2, MID1IP1, MKL1, MOB4, MOGAT1, MX, MYCL, MYH7, MYL9, MYLIP, NAV2, NCMAP, NCOA7, NDUFA9, NDUFB8, NFKBIZ, NIPAL4, NPPA, NR0B2, NR1H4, NTMT1, NUDC, NUDT4, ODAD4, OLFM3, OXNAD1, P4HA1, PADI1, PAPLN, PARD3, PARP14, PDE7B, PDE9A, PDZD7, PEBP1, PER2, PER3, PHB2, PIK3IP1, PLIN2, PLPP3, PNRC1, POLR1E, PPIB, PPIP5K2, PPM1K, PPP1R3B, PPP1R3C, PRKX, PROX1, PRRG1, PSAT1, PSMC6, PSMD13, PTPN2, PTPN3, PTPRM, RAB20, RABGAP1L, RAD51B, RAD54L2, RASGEF1A, RASSF2, RET, RHOB, RHOU, RHPN2, RIOK3, RPL11, RPLP0, RPS27L, S100A1, SAMD11, SEC14L3, SEMA4G, SEPTIN2L, SERPINA5, SERPINI1, SERTM1, SESN1, SFTPA2, SFXN3, SH3BGRL2, SH3BP4, SH3BP5, SHMT1, SIRT1, SKIC8, SLBP, SLC15A2, SLC16A3, SLC1A4, SLC25A6, SLC43A2, SLC7A2, SMAD1, SMC5, SMOX, SNORA23, SNORA62, SNRNP40, SPCS2, SPG7, SRP68, SSR2, ST6GAL1, STARD3NL, STON1, STRADA, SUSD3, SYBU, TAT, TC2N, TDO2, TET2, THOC3, THRAP3, TMEM130, TMEM242, TMTC2, TNFSF10, TNNC1, TP53RK, TPO, TPRA1, TRAF1, TRIB1, TRIM25, TRIM37, TRNT1, TSKU, TTLL12, TUBB, TUBG1, TXLNG, UBA3, UBE2D3, UBE2F (PMID 29596926)
- UBE2J1, UCHL5, UGT8, UIMC1, VAV3, VIPR1, WBP1L, WDR44, XBP1, YWHAZ, ZBTB16, ZFAND2A, ZFAND4, ZFYVE26, ZNF395 (PMID 29596926)

The compound results in increased expression of mRNA:
- ABCG5, ACOX2, ACSF2, ACSL5, ACSM5, ADH1C, ADH6, AFMID, AGPAT2, AGPAT4, AGXT, AK1, AK3, AKR1D1, ALAS1, ALG9, AMN, AMOTL2, ANGPTL3, ANKDD1A, ANKRD13D, ANKRD9, APRT, AQP11, ARHGDIB, ARHGEF3, ARRDC2, ASL, ATG5, AVBD10, AVBD8, AVD, BCL2L14, BF2, BG1, BRINP1, BUB1, CA4, CA5B, CAPRIN1, CCL19, CDK2AP1, CELA3B, CEMIP, CENPQ, CEP63, CEP78, CHAC1, CHDSD, CHIR1AB3, CHRM2, CLDN2, CLN5, COMT, CRAT, CRIP2, CRYL1, CTRC, CYB5RL, CYP1A4, CYP2AC2, CYP2C18, CYP2C23A, CYP2W2, CYP3A37, CYP3A80, CYP4B7, CYP7A1, CYP8B1, DCDC2, DERL3, DMGDH, DNM1, DNMT3B, DOLPP1, DUSP15, DYNLL1, EI24, ELOVL2, ELOVL5, EPB42, FABP1, FADS6, FBF1, FBXO2, FDPS, FMO4, GATM, GBP, GFUS, GJA1, GLDC, GLI1, GLRX, GNGT1, GPR156, GUCA2A, HADH, HBAA, HBAD, HES1, HES4, HPS5, HSD17B7, HSD3B7, IFT22, IGFBP1, IHH, IL20RA, IMP4, IRF7, JDP2, KANK4, KIAA1191, KIFAP3, KNSTRN, KNTC1, LEAP2, LIPG, LMBR1L, LPCAT2, MAD2L1, MCM5, MEIOB, MEOX1, METTL21A, MICU3, MIS12, MKKS, MLXIPL, MPC1, MPG, MPL, MPP2, MRNIP, MRPS7, MSMB, MTHFD2, MTHFS, MTTPL, NABP1, NFKBIA, NME2, NPLOC4, NRG2, NTSR1, NUDT16L1, PARD6A, PARVB, PCK1 (PMID 29596926)
- PEMT, PEX6, PLAU, PLIN1, PNAT10, PNPLA7, POLDIP2, PPARA, PPIL1, REG1A, RNASEL, RPL12, RPL29, RPN2, S100A8, SARM1, SC5D, SEC16B, SERHL2, SLC23A1, SLC25A10, SLC25A33, SLC2A11L2, SLC2A9, SLC38A7, SLC3A1, SLC51A, SLC51B, SLC6A12, SLC6A6, SLC6A9, SLC7A3, SLC7A9, SLCO1A2, SMAD5, SMC2, SMIM15, SMIM3, SNORD22, SNX27, SOCS1, SP5, SPERT, SREK1, SRI, SRL, STARD3, STOML1, TAB1, TAGLN, TCEA3, TCIRG1, THRSP, THRSPB, TLR3, TM6SF2, TMEM11, TMEM229B, TNK2, TNNC2, TRAIL-LIKE, TRAPPC13, TRMT10C, TSPAN1, TYMS, UBB, UPF2, UQCC1, VNN1, VNN2, VRTN, WDR66, YARS, ZC3HAV1 (PMID 29596926)

The compound affects the expression of mRNA:
- ABCA12, ABCG8, ABHD5, ARHGAP15, B3GAT2, CALR, CDO1, CMPK2, COG1, DDX60, DIO2, DNPEP, EPSTI1, FST, G0S2, GADD45G, GBP1, GJB2, GVIN1, HBBA, HELZ2, HKDC1, HSPB9, IFI27L2, IFI6, IFIT5, INHBE, IRF1, ITGB1BP1, ITM2A, ITM2C, KIFC3, KLF15, LL, LPAR3, LPIN1, LYVE1, MT1, MT3, MT4, MX1, MYL2, NEU2, NR4A1, OASL, PAICS, PLACL2, RPL37, RPLP1, RPS2, RSAD2, SFTPA, SFXN2, SNORD94, STAT1, STC2, TAP1, TRAFD1, UNC93A, USP18, XDH, ZFAND5, ZNFX1 (PMID 29596926)

Interactions in context:
- the compound inhibits the reaction [[6-fluorotestosterone co-treated with Norgestrel] binds to and results in increased activity of AR protein] (PMID 33049310)
- the compound binds to and results in increased activity of ESR1 protein (PMID 33049310)

Effects on cell and tissue processes:
- the compound results in increased positive regulation of organ growth, in Embryo, Nonmammalian, Liver (PMID 29596926)

Compound: Triclosan (MeSH D014260)
